Organism: Brevibacillus brevis (strain 47 / JCM 6285 / NBRC 100599)

Member: Elongation factor P, gene efp (BBR47_23130), UniProt C0ZBY1
  Location: Cytoplasm
  Function: Involved in peptide bond synthesis. Stimulates efficient translation and peptide-bond synthesis on native or reconstituted 70S ribosomes in vitro. Probably functions indirectly by altering the affinity of the ribosome for aminoacyl-tRNA, thus increasing their reactivity as acceptors for peptidyl transferase.
  Evidence for the pathway: by sequence model

Pathway: polypeptide chain elongation (protein biosynthesis) in Brevibacillus brevis (strain 47 / JCM 6285 / NBRC 100599).
